# SPAC11D3.11c regulon

Organism: Schizosaccharomyces pombe
Source: Gene Ontology annotations (PomBase)

Targets (1):
- SPOM_SPNCRNA.1138 (SPNCRNA.1138), ncRNA: target of RNA polymerase II cis-regulatory region sequence-specific DNA binding, high-throughput direct assay, PMID 40015273

Regulator gene: Zn(II)2Cys6 transcription factor domain-containing protein
